H4C5 (Homo sapiens): relations recorded in NCI Pathway Interaction Database
Pathway Commons derived these pairs by rule from the database's reactions. Any PMIDs belong to those reactions, and may not test the pair.

H4C5 has its state changed by HDAC10 [PMID 8843877, 9139820, 9150135, 9150137, 9651585, 9790534 and 51 more]; HDAC9.